Relations of Homo sapiens TGM4 in HumanCyc, through Pathway Commons
These relations were computed from reaction records, so a cited paper may support only one of the underlying steps.

TGM4 catalyses a step that follows the step catalysed by ABHD14B [PMID 31478652]; PARK7 [PMID 25416785].
TGM4 catalyses a step that precedes the step catalysed by CPS1 [PMID 6249820, 7248316]; GLUL [PMID 8551033, 9359847]; GMPR; GMPR2; GNPDA1; GNPDA2.
TGM4 controls consumption of L-glutaminyl-peptide.
TGM4 controls production of ammonium.